Curated chemical-gene interactions, Comparative Toxicogenomics Database
Organism: Equus caballus

Interactions in context:
- the compound results in decreased susceptibility to [salsolinol co-treated with [FTH1 protein binds to FTL protein]] (PMID 19433265)

Compound: Anserine (MeSH D000861)
